Equation: a 1-[(9Z)-octadecenoyl]-2-acyl-glycerolipid + 2 reduced [2Fe-2S]-[ferredoxin] + O2 + 2 H(+) = a 1-[(9Z,12Z)-octadecdienoyl]-2-acyl-glycerolipid + 2 oxidized [2Fe-2S]-[ferredoxin] + 2 H2O
Participants:
- a 1-[(9Z)-octadecenoyl]-2-acyl-glycerolipid [1-oleoyl-2-acylglycerolipid]: CHEBI:87008; formula C22H38O5R2, charge 0; SMILES *OC[C@@H](COC(=O)CCCCCCC/C=C\CCCCCCCC)OC(*)=O
- O2 [dioxygen]: CHEBI:15379; formula O2, charge 0; SMILES O=O
- 2 x reduced [2Fe-2S]-[ferredoxin]: GENERIC:10001; reactive part [2Fe-2S](1+) (CHEBI:33738)
- 2 x H(+) [hydron]: CHEBI:15378; formula H, charge 1; SMILES [H+]
- a 1-[(9Z,12Z)-octadecdienoyl]-2-acyl-glycerolipid [1-linoleoyl-2-acylglycerolipid]: CHEBI:87010; formula C22H36O5R2, charge 0; SMILES *OC[C@@H](COC(=O)CCCCCCC/C=C\C/C=C\CCCCC)OC(*)=O
- 2 x oxidized [2Fe-2S]-[ferredoxin]: GENERIC:10000; reactive part [2Fe-2S](2+) (CHEBI:33737)
- 2 x H2O [water]: CHEBI:15377; formula H2O, charge 0; SMILES O
Reaction SMILES (left to right): *OC[C@@H](COC(=O)CCCCCCC/C=C\CCCCCCCC)OC(*)=O.S1[Fe]S[Fe+]1.S1[Fe]S[Fe+]1.O=O.[H+].[H+]>>*OC[C@@H](COC(=O)CCCCCCC/C=C\C/C=C\CCCCC)OC(*)=O.S1[Fe+]S[Fe+]1.S1[Fe+]S[Fe+]1.[H]O[H].[H]O[H]
Status: approved, chemically balanced.

Enzymes curated in Swiss-Prot (5 proteins, 5 organisms):
- Anabaena variabilis: desA (Q79F72; physiological direction left-to-right; experimental; PMID:8155883)
- Limnospira platensis (Arthrospira platensis): desA (Q54794; physiological direction left-to-right; experimental; PMID:15560373)
- Picosynechococcus sp. (strain ATCC 27264 / PCC 7002 / PR-6) (Agmenellum quadruplicatum): desA (Q55231; physiological direction left-to-right; experimental; PMID:8155883)
- Synechocystis sp. (strain ATCC 27184 / PCC 6803 / Kazusa): desA (P20388; physiological direction left-to-right; experimental; PMID:20377689, PMID:2118597)
- Synechocystis sp. (strain PCC 6714) (Aphanocapsa sp. (strain PCC 6714)): desA (Q55230; physiological direction left-to-right; experimental; PMID:8155883)

Literature: PMID:12231903, PMID:2118597, PMID:20377689

Enzyme classification: EC 1.14.19.45, sn-1 oleoyl-lipid 12-desaturase
Cross-references: MetaCyc RXN-16386
Rhea entry RHEA:46776.
